Putative roles of glutathione and AP-1 in the cooperation between VDDs and Nrf2 activators in inducing differentiation of AML cells
Roles of Glutathione and AP-1 in the Enhancement of Vitamin D-Induced Differentiation by Activators of the Nrf2 Signaling Pathway in Acute Myeloid Leukemia Cells. Yasmeen Jramne-Saleem, et al. Int J Mol Sci. 2024 Feb;25(4). PMC10889780, F9

Putative roles of glutathione and AP-1 in the cooperation between VDDs and Nrf2 activators in inducing differentiation of AML cells. Natural (pro)electrophilic compounds, such as carnosic acid (CA) and monomethyl fumarate (MMF), can synergistically enhance the differentiation-inducing effects of vitamin D derivatives (VDDs). Electrophilic modification of the cysteine-rich protein Keap-1 leads to the activation of the Nrf2/Antioxidant Response Element (Nrf2/ARE) signaling pathway. Our previous studies have shown that Nrf2/ARE activation results in the upregulation of the functional vitamin D receptor (VDR/RXRα) in AML cells, which may account for cell sensitization to low concentrations of VDDs in the presence of electrophilic agents. Conversely, VDDs can potentiate electrophile-induced Nrf2/ARE activation. Still, the mechanisms underlying the bidirectional interplay between Nrf2/ARE and VDR/RXRα remain obscure. Here, using glutathione depletion and repletion approaches, we obtained evidence that this reducing agent, whose synthesis is controlled by Nrf2, AP-1 and other transcription factors, is important for the synergistic activation of both VDR/RXRα and Nrf2/ARE by VDDs and Nrf2 activators. Thus, glutathione can, at least partly, mediate the interplay between these transcription pathways. Our data also suggested that the positive effect of glutathione on VDR/RXRα levels and activity and differentiation induction may, in turn, be mediated by AP-1, e.g., through upregulating and activating c-Jun. Interestingly, CA and MMF promoted the elevation of VDR and Nrf2 protein levels without affecting their mRNA expression, suggesting that these compounds can increase VDR and Nrf2 protein stability, likely by inhibiting their proteasomal degradation. On the other hand, Nrf2 activators can induce RXRA (RXRα) gene expression, thereby directly contributing to the synergistic activation of the VDR/RXRα pathway. Exogenous GSH could further enhance the synergistic effects of VDDs and Nrf2 activators on the levels of VDR, some Nrf2-related proteins, and c-Jun. The mechanism underlying this enhancement remains to be elucidated. In summary, the interplay between Nrf2/ARE, AP-1 and VDR/RXRα appears to be a complex process involving multiple molecular mechanisms. See more detailed explanations in Section 3

Text mining of the figure suggests these Homo sapiens genes: CUL3, KEAP1, VDR, RXRA, MAF
